Pathway figure: Influence of 5-LO on gene expression
Paper: The role of human 5-Lipoxygenase (5-LO) in carcinogenesis - a question of canonical and non-canonical functions. Astrid S. Kahnt, et al. Oncogene. 2024 Apr 4;43(18). PMC11065698, F2
Candidate Homo sapiens genes, from OCR of the figure and alias matching: LTB, ALOX5, CYSLTR1, KCNMA1, DICER1, TF, MIR219A1

Caption: A Both, 5-LO-derived lipid mediators (canonical pathway) as well as non-canonical functions of the enzyme can influence the gene expression in cancer cells. In the canonical pathway, oxylipins mediate their effects via receptor interaction and the subsequent activation of signaling pathways that lead to the regulation of transcription. The non-canonical functions include on the one hand, the influence of 5-LO on miRNA processing by Dicer which then leads to an altered cellular miRNA profile and consequently to a regulation of gene expression. On the other hand, 5-LO can act as STRaND (shuttling transcriptional regulator and non-DNA binding) in the SMaRT (Sensing external signal, acting as messenger and regulating transcription) signaling pathway. Here, the enzyme interacts with transcription factors and shuttles them into the nucleus to regulate transcription. B Regulation of 5-LO expression by miRNAs and vice versa
